Telotristat ethyl (USAN)
KEGG drug D09974
Also called: Xermelo (TN)

## Properties
* Formula: C27H26ClF3N6O3
* Exact mass: 574.1707
* Mol weight: 574.98

## Efficacy
* Antidiarrheal, Tryptophan hydroxylase inhibitor

## Diseases
* Carcinoid syndrome

## Targets
* TPH

## Pathways of the targets
* Serotonergic synapse (hsa04726)

## Classification
* Anatomical Therapeutic Chemical (ATC) classification > A ALIMENTARY TRACT AND METABOLISM > A16 OTHER ALIMENTARY TRACT AND METABOLISM PRODUCTS > A16A OTHER ALIMENTARY TRACT AND METABOLISM PRODUCTS > A16AX Various alimentary tract and metabolism products > A16AX15 Telotristat
* Target-based classification of drugs > Enzymes > Oxidoreductases (EC1) > Other monooxygenases > TPH
* New drug approvals in the USA [br08319.html] > New molecular entities and new therapeutic biological products
* New drug approvals in Europe [br08329.html] > European public assessment reports (EPAR) authorised medicine
* New drug approvals in the USA, Europe and Japan [br08328.html] > Approval dates by FDA, EMA and PMDA

## Comment
* Treatment of carcinoid syndrome diarrhea
* ATC code: A16AX15
* Chemical structure group: DG02809
* Product (DG02809): D09975<US>

## Cross-references
* CAS: 1033805-22-9
* PubChem: 135626695
* LigandBox: D09974
